DEFB106A: innate immunity interactions
Curated in InnateDB. Organism: Homo sapiens.

- CCR2 interacts with DEFB106A (physical association). nuclear magnetic resonance, PMID 23938203